# IscR regulon

Organism: Marinomonas sp. MWYL1
Source: RegPrecise 3
Regulator type: Transcription factor
Regulation mode: activator (repressor)
Size: 11 genes in 3 operons
Method: comparative genomics reconstruction; positions are relative to the first gene's start codon

Regulated operons:
Operon erpA
  Site: ATACTTGACTAAATTACTCGGATAA at -66 (score 6.3)
  erpA (Mmwyl1_1012): ErpA, essential respiratory protein A / probable iron binding protein from the HesB_IscA_SufA family
Operon nfuA
  Site: ATACCCTACTTTTTTACTTGGTCTT at -93 (score 5.3)
  nfuA (Mmwyl1_2344): NfuA Fe-S protein maturation
Operon iscR-sufB-sufC-sufD-sufS-sufA-sufT-sufE-iscS
  Sites: ATAACCTACTAAAATAGTCAGGTAA at -93 (score 5.5); ATACTTGATCAAAACAGTAGGATTT at -68 (score 5.3)
  iscR (Mmwyl1_1343): Iron-sulfur cluster regulator IscR
  sufB (Mmwyl1_1344): Iron-sulfur cluster assembly protein SufB
  sufC (Mmwyl1_1345): Iron-sulfur cluster assembly ATPase protein SufC
  sufD (Mmwyl1_1346): Iron-sulfur cluster assembly protein SufD
  sufS (Mmwyl1_1347): Cysteine desulfurase (EC 2.8.1.7), SufS subfamily
  sufA (Mmwyl1_1348): Iron binding protein SufA for iron-sulfur cluster assembly
  sufT (Mmwyl1_1349): Iron sulfur cluster assembly protein SufT
  sufE (Mmwyl1_1350): Sulfur acceptor protein SufE for iron-sulfur cluster assembly
  iscS (Mmwyl1_1351): Cysteine desulfurase (EC 2.8.1.7), IscS subfamily

Biological process: Iron-sulfur cluster biogenesis
Effector: Iron-sulfur cluster redox state
Regulator family: Rrf2
Regulator locus tag: Mmwyl1_1343
Regulog: IscR - Oceanospirillales/Alteromonadales
